Reaction catalysed:
- (2E)-geranyl diphosphate = (1R,5R)-beta-pinene + diphosphate
Rhea reactions: (2E)-geranyl diphosphate = (1R,5R)-beta-pinene + diphosphate (RHEA:32579)
Cofactors recorded on its proteins: Mg(2+) (2), Mn(2+) (2), K(+) (2)
Pathways recorded on its proteins:
- Secondary metabolite biosynthesis; terpenoid biosynthesis (2)
- Terpene metabolism; (4S)-limonene biosynthesis; (4S)-limonene from geranyl diphosphate (1)
- Terpene metabolism; (-)-alpha-pinene biosynthesis; (-)-alpha-pinene from geranyl diphosphate (1)

Swiss-Prot proteins (2 in 1 organisms):
- Cannabis sativa (Hemp) (Marijuana): TPS1 (A7IZZ1), TPS2 (A7IZZ2)

This is EC 4.2.3.122, (+)-beta-pinene synthase.
Other names: (+)-pinene cyclase
Class: Lyases (EC 4.-.-.-) > Carbon-oxygen lyases (EC 4.2.-.-) > Acting on phosphates (EC 4.2.3.-)
Comments:
- Cyclase III from Salvia officinalis (sage) gives roughly equal parts of (+)-beta-pinene and (+)-alpha-pinene.
- See EC 4.2.3.121.
